A0A0N4SV63
Organism: Mus musculus

Ligands in cell-cell communication lists:
- Anxa1 (Annexin A1): listed by OmniPath ligrecextra; PMID 14506282
- Qdpr (Dihydropteridine reductase): listed by OmniPath ligrecextra; PMID 32196115